MNXR105600: Amino Acid-Polyamine-Organocation (APC)

Reaction: L-asparagine [side 1] + L-isoleucine [side 2] = L-asparagine [side 2] + L-isoleucine [side 1]
Mass and charge balanced. Transport between compartments.
EC numbers: 2.A.3.8.1

The same reaction in each source database:
- BiGG r1656 (Amino Acid-Polyamine-Organocation (APC)): L-Asparagine [cytosol] + L-Isoleucine [extracellular] = L-Isoleucine [cytosol] + L-Asparagine [extracellular]
- VMH r1656: L-asparagine [extracellular] + L-isoleucine [cytosol] => L-asparagine [cytosol] + L-isoleucine [extracellular]
